Fatty acid-binding protein, intestinal (gene FABP2, UniProt P12104, HMDBP11385, locus 4q28-q31); also called Fatty acid-binding protein 2, I-FABP, Intestinal-type fatty acid-binding protein

Organism: Homo sapiens
Location: Cytoplasm
General function: Involved in binding
Specific function: FABP are thought to play a role in the intracellular transport of long-chain fatty acids and their acyl-CoA esters. FABP2 is probably involved in triglyceride-rich lipoprotein synthesis. Binds saturated long-chain fatty acids with a high affinity, but binds with a lower affinity to unsaturated long- chain fatty acids. FABP2 may also help maintain energy homeostasis by functioning as a lipid sensor
Domains: Lipocalin (PF00061)

Associated metabolites:
Palmityl-CoA; Heptadecanoyl CoA; Stearoyl-CoA; Eicosanoyl-CoA; Acetyl-CoA; Propionyl-CoA; Butyryl-CoA; Pentanoyl-CoA; Heptanoyl-CoA; Octanoyl-CoA; Nonanoyl-CoA; Decanoyl-CoA (n-C10:0CoA); Undecanoyl-CoA; Lauroyl-CoA; Tetracosanoyl-CoA; Crotonoyl-CoA; Glutaconyl-CoA; trans-2-Hexenoyl-CoA; (2E)-Octenoyl-CoA; (2E)-Decenoyl-CoA; (2E)-Tetradecenoyl-CoA; 3Z-dodecenoyl-CoA; (2E)-Dodecenoyl-CoA; Isobutyryl-CoA; 2-Methylhexanoyl-CoA; Isovaleryl-CoA; Pristanoyl-CoA; 2-Methylbutyryl-CoA; Acrylyl-CoA; (2E)-Hexadecenoyl-CoA; trans-Octadec-2-enoyl-CoA; Hexanoyl-CoA

Gene Ontology:
Function: binding; transporter activity; lipid binding
Process: establishment of localization; transport

References:
PMID 15489334, PMID 2824476, PMID 14563446, PMID 10070036, PMID 14567680, PMID 9204553, PMID 12809489, PMID 7883976, PMID 12899384